Automatic matches of the figure's words to Homo sapiens gene names (unchecked): MTOR, LDHA, PDK1, STAT3, VHL, NDE1, ALDOA, TFRC, GAL, GAPDH, SON
Automatic matches of the figure's words to Mus musculus gene names (unchecked): Mtor, tor, Ldha, Pdk1, Stat3, Hif1a, Vhl, ple, te, 106821731, Hk, Aldoa, pk, Tfrc, Pt, Gal, Gapdh, Son

Caption: HIF signaling pathway adapted from KEGG (ID: hsa04066): (a) the DR genes were signed in red; (b) the predicted targets and DR genes were signed in red; (c) the known targets and genes were signed in red.
Paper: Exploring the Pharmacological Mechanism of Liuwei Dihuang Decoction for Diabetic Retinopathy: A Systematic Biological Strategy-Based Research. Mengxia Yuan, et al. Evid Based Complement Alternat Med. 2021;2021:5544518. PMC8356007, F11
Pathway figure: Exploring the Pharmacological Mechanism of Liuwei Dihuang Decoction for Diabetic Retinopathy: A Systematic Biological Strategy-Based Research
